Organism: Lactobacillus brevis ATCC 367
Source: RegPrecise 3
Regulator type: Transcription factor
Regulation mode: repressor
Size: 2 genes in 1 operons
Method: comparative genomics reconstruction; positions are relative to the first gene's start codon

Regulated operons:
Operon malT-mapA
  Site: TTGCGCAATCGGTTGCATTA at -93 (score 6.2)
  malT (LVIS_0357): Predicted maltose/maltodextrin permease
  mapA (LVIS_0358): Maltose phosphorylase (EC 2.4.1.8) / Trehalose phosphorylase (EC 2.4.1.64)

Regulon: MalR regulon
Biological process: Maltose utilization; Maltodextrin utilization
Effector: Maltose
Regulator family: LacI
Regulator locus tag: LVIS_0356
Regulog: MalR - Lactobacillaceae
